UDP-N-acetyl-alpha-D-glucosamine biosynthesis in Staphylococcus haemolyticus (strain JCSC1435)

Class: Nucleotide-sugar biosynthesis

Sub-pathway: N-acetyl-alpha-D-glucosamine 1-phosphate from alpha-D-glucosamine 6-phosphate (route II)
Step 2 of 2: Bifunctional protein GlmU, gene glmU (SH2512), UniProt Q4L3F6, EC 2.7.7.23, 2.3.1.157
  alpha-D-glucosamine 1-phosphate + acetyl-CoA = N-acetyl-alpha-D-glucosamine 1-phosphate + CoA + H(+) [RHEA:13725]
  N-acetyl-alpha-D-glucosamine 1-phosphate + UTP + H(+) = UDP-N-acetyl-alpha-D-glucosamine + diphosphate [RHEA:13509]
  Cofactors: Mg(2+)
  Location: Cytoplasm
  Function: Catalyzes the last two sequential reactions in the de novo biosynthetic pathway for UDP-N-acetylglucosamine (UDP-GlcNAc). The C-terminal domain catalyzes the transfer of acetyl group from acetyl coenzyme A to glucosamine-1-phosphate (GlcN-1-P) to produce N-acetylglucosamine-1-phosphate (GlcNAc-1-P), which is converted into UDP-GlcNAc by the transfer of uridine 5-monophosphate (from uridine 5-triphosphate), a reaction catalyzed by the N-terminal domain.
  Evidence for the pathway: by sequence model

Sub-pathway: UDP-N-acetyl-alpha-D-glucosamine from N-acetyl-alpha-D-glucosamine 1-phosphate
Step 1 of 1: Bifunctional protein GlmU, gene glmU (SH2512), UniProt Q4L3F6, EC 2.7.7.23, 2.3.1.157
  alpha-D-glucosamine 1-phosphate + acetyl-CoA = N-acetyl-alpha-D-glucosamine 1-phosphate + CoA + H(+) [RHEA:13725]
  N-acetyl-alpha-D-glucosamine 1-phosphate + UTP + H(+) = UDP-N-acetyl-alpha-D-glucosamine + diphosphate [RHEA:13509]
  Cofactors: Mg(2+)
  Location: Cytoplasm
  Function: Catalyzes the last two sequential reactions in the de novo biosynthetic pathway for UDP-N-acetylglucosamine (UDP-GlcNAc). The C-terminal domain catalyzes the transfer of acetyl group from acetyl coenzyme A to glucosamine-1-phosphate (GlcN-1-P) to produce N-acetylglucosamine-1-phosphate (GlcNAc-1-P), which is converted into UDP-GlcNAc by the transfer of uridine 5-monophosphate (from uridine 5-triphosphate), a reaction catalyzed by the N-terminal domain.
  Evidence for the pathway: by sequence model
